3-phosphoinositide biosynthesis (MetaCyc pathway; reactions matched in BKMS-react)

- CDP-diacylglycerol-inositol 3-phosphatidyltransferase (EC 2.7.8.11) [Homo sapiens CDIPT; Mus musculus Cdipt; Saccharomyces cerevisiae S288C PIS1; Arabidopsis thaliana PIS1, PIS2]: CDP-diacylglycerol + myo-inositol = CMP + 1-phosphatidyl-1D-myo-inositol
   note: natural substrates
   ids: KEGG R01802; MetaCyc 2.7.8.11-RXN; SABIO-RK 1888; BRENDA BR48086
- phosphatidylinositol 3-kinase (EC 2.7.1.137) [Homo sapiens PIK3C2A, PIK3C2B, PIK3C2G, PIK3C3, PIK3CA, PIK3CD, PIK3CG; Mus musculus Pik3c2a, Pik3c2g, Pik3c3, Pik3ca, Pik3cd, Pik3cg; Saccharomyces cerevisiae S288C VPS34; Arabidopsis thaliana VPS34]; 1-phosphatidylinositol-3-phosphate 5-kinase (EC 2.7.1.150) [Homo sapiens PIKFYVE; Mus musculus Pikfyve; Saccharomyces cerevisiae S288C FAB1; Arabidopsis thaliana FAB1A, FAB1B, FAB1C, FAB1D]; phosphatidylinositol-4,5-bisphosphate 3-kinase (EC 2.7.1.153) [Homo sapiens IPMK, PIK3C2A, PIK3CA, PIK3CB, PIK3CD, PIK3CG; Mus musculus Ipmk, Pik3c2a, Pik3ca, Pik3cb, Pik3cd, Pik3cg]; phosphatidylinositol-4-phosphate 3-kinase (EC 2.7.1.154) [Homo sapiens PIK3C2A, PIK3C2B, PIK3C2G, PIK3CG; Mus musculus Pik3c2a, Pik3c2g, Pik3cg]: ATP + 1-phosphatidyl-1D-myo-inositol = ADP + 1-phosphatidyl-1D-myo-inositol 3-phosphate
   note: natural substrates
   ids: KEGG R03362; MetaCyc 1-PHOSPHATIDYLINOSITOL-3-KINASE-RXN; SABIO-RK 3169; BRENDA BR47749,BS379206
- 1-phosphatidylinositol 4-kinase (EC 2.7.1.67) [Homo sapiens PI4K2A, PI4K2B, PI4KA, PI4KB; Mus musculus Pi4k2a, Pi4k2b, Pi4ka, Pi4kb; Saccharomyces cerevisiae S288C LSB6, PIK1, STT4, TOR2; Arabidopsis thaliana PI4KA1, PI4KA2, PI4KB1, PI4KB2, PI4KG1, PI4KG2, PI4KG3, PI4KG4, PI4KG5, PI4KG6, PI4KG7, PI4KG8]: ATP + 1-phosphatidyl-1D-myo-inositol = ADP + 1-phosphatidyl-1D-myo-inositol 4-phosphate
   note: natural substrates
   ids: KEGG R03361; MetaCyc 1-PHOSPHATIDYLINOSITOL-KINASE-RXN; SABIO-RK 3168; BRENDA BR47794
- 1-phosphatidylinositol-3-phosphate 5-kinase (EC 2.7.1.150) [Homo sapiens PIKFYVE; Mus musculus Pikfyve; Saccharomyces cerevisiae S288C FAB1; Arabidopsis thaliana FAB1A, FAB1B, FAB1C, FAB1D]: ATP + 1-phosphatidyl-1D-myo-inositol 3-phosphate = ADP + 1-phosphatidyl-1D-myo-inositol 3,5-bisphosphate
   note: natural substrates
   ids: KEGG R05802; MetaCyc 2.7.1.150-RXN; BRENDA BR36942
- phosphatidylinositol-4,5-bisphosphate 3-kinase (EC 2.7.1.153) [Homo sapiens IPMK, PIK3C2A, PIK3CA, PIK3CB, PIK3CD, PIK3CG; Mus musculus Ipmk, Pik3c2a, Pik3ca, Pik3cb, Pik3cd, Pik3cg]; phosphatidylinositol-4-phosphate 3-kinase (EC 2.7.1.154) [Homo sapiens PIK3C2A, PIK3C2B, PIK3C2G, PIK3CG; Mus musculus Pik3c2a, Pik3c2g, Pik3cg]; 1-phosphatidylinositol-4-phosphate 5-kinase (EC 2.7.1.68) [Homo sapiens PIP5K1A, PIP5K1B, PIP5K1C; Mus musculus Pip5k1a, Pip5k1b, Pip5k1c; Saccharomyces cerevisiae S288C MSS4; Arabidopsis thaliana PIP5K1, PIP5K2, PIP5K3, PIP5K4, PIP5K5, PIP5K6, PIP5K7, PIP5K8, PIP5K9, PIP5K10, PIP5K11]; 1-phosphatidylinositol-5-phosphate 4-kinase (EC 2.7.1.149) [Homo sapiens PIP4K2A, PIP4K2B, PIP4K2C; Mus musculus Pip4k2a, Pip4k2b, Pip4k2c]: ATP + 1-phosphatidyl-1D-myo-inositol 4-phosphate = ADP + 1-phosphatidyl-1D-myo-inositol 4,5-bisphosphate
   note: natural substrates
   ids: KEGG R03469; MetaCyc 2.7.1.68-RXN; SABIO-RK 3263; BRENDA BR47795
- phosphatidylinositol 3-kinase (EC 2.7.1.137) [Homo sapiens PIK3C2A, PIK3C2B, PIK3C2G, PIK3C3, PIK3CA, PIK3CD, PIK3CG; Mus musculus Pik3c2a, Pik3c2g, Pik3c3, Pik3ca, Pik3cd, Pik3cg; Saccharomyces cerevisiae S288C VPS34; Arabidopsis thaliana VPS34]; phosphatidylinositol-4-phosphate 3-kinase (EC 2.7.1.154) [Homo sapiens PIK3C2A, PIK3C2B, PIK3C2G, PIK3CG; Mus musculus Pik3c2a, Pik3c2g, Pik3cg]: ATP + 1-phosphatidyl-1D-myo-inositol 4-phosphate = ADP + 1-phosphatidyl-1D-myo-inositol 3,4-bisphosphate
   note: natural substrates
   ids: KEGG R05795; MetaCyc 2.7.1.154-RXN; SABIO-RK 5386; BRENDA BR48060,BS357262
-  (EC 3.1.3); phosphoinositide 5-phosphatase (EC 3.1.3.36) [Homo sapiens FIG4, INPP5B, INPP5E, INPP5K, OCRL, INPP5J, INPP5D, SYNJ1, SYNJ2; Mus musculus Fig4, Inpp5b, Inpp5e, Inpp5k, Ocrl, Inpp5j, Ptprq, Inpp5d, Synj1, Synj2; Saccharomyces cerevisiae S288C INP51, INP52, INP53, INP54; Arabidopsis thaliana IP5P3, IP5P6, IP5P7, IP5P9, IP5P11, IP5P14, IP5P15]; inositol-polyphosphate 5-phosphatase (EC 3.1.3.56) [Homo sapiens INPP5A, INPP5B, INPP5K, OCRL, INPP5J, INPP5D; Mus musculus Inpp5a, Inpp5b, Inpp5k, Ocrl, Inpp5j, Inpp5d; Arabidopsis thaliana IP5P1, IP5P2, IP5P12, IP5P13]; phosphatidylinositol-3,5-bisphosphate 3-phosphatase (EC 3.1.3.95) [Homo sapiens MTM1, MTMR1, MTMR2, MTMR3, MTMR4, MTMR6, MTMR8, MTMR14, PTPRQ, SYNJ1, SYNJ2; Mus musculus Mtm1, Mtmr1, Mtmr2, Mtmr3, Mtmr4, Mtmr6, Mtmr14, Ptprq, Synj1, Synj2; Arabidopsis thaliana MTM1, MTM2]: 1-phosphatidyl-1D-myo-inositol 3,5-bisphosphate + H2O = 1-phosphatidyl-1D-myo-inositol 5-phosphate + phosphate
   note: natural substrates
   ids: MetaCyc RXN-10938,RXN-10958; SABIO-RK 14198; BRENDA BR50989,BS380869
- inositol-polyphosphate multikinase (EC 2.7.1.151) [Homo sapiens IPMK; Mus musculus Ipmk; Saccharomyces cerevisiae S288C ARG82; Arabidopsis thaliana IPK2a, IPK2b]; phosphatidylinositol-4,5-bisphosphate 3-kinase (EC 2.7.1.153) [Homo sapiens IPMK, PIK3C2A, PIK3CA, PIK3CB, PIK3CD, PIK3CG; Mus musculus Ipmk, Pik3c2a, Pik3ca, Pik3cb, Pik3cd, Pik3cg]; phosphatidylinositol 3-kinase (EC 2.7.1.137) [Homo sapiens PIK3C2A, PIK3C2B, PIK3C2G, PIK3C3, PIK3CA, PIK3CD, PIK3CG; Mus musculus Pik3c2a, Pik3c2g, Pik3c3, Pik3ca, Pik3cd, Pik3cg; Saccharomyces cerevisiae S288C VPS34; Arabidopsis thaliana VPS34]: ATP + 1-phosphatidyl-1D-myo-inositol 4,5-bisphosphate = ADP + 1-phosphatidyl-1D-myo-inositol 3,4,5-trisphosphate
   note: natural substrates
   ids: KEGG R04545; MetaCyc 2.7.1.153-RXN; SABIO-RK 4221; BRENDA BR36945
Gene names in square brackets are Swiss-Prot proteins with that EC number.